MNXR174579: Mg2+-ATPase

Reaction: H(+) [side 1] + 1-(9Z)-octadecenoyl-2-(9Z,12Z)-octadecadienoyl-sn-glycero-3-phosphoethanolamine [side 2] + ADP [side 1] + phosphate [side 1] = 1-(9Z)-octadecenoyl-2-(9Z,12Z)-octadecadienoyl-sn-glycero-3-phosphoethanolamine [side 1] + ATP [side 1] + H2O [side 1]
Mass and charge balanced. Transport between compartments.
EC numbers: 3.6.3.1 (Transferred entry: 7.6.2.1)

The same reaction in each source database:
- ModelSEED rxn18252 (Mg2+-ATPase; 3.6.3.1-RXN.ce.metaexp.CPD-8293_CPD-8293; ATP phosphohydrolase (phospholipid-flipping); aminophospholipid-transporting ATPase; flippase; phospholipid-translocating ATPase): H2O [inside] + ATP [inside] + 1-(9Z-octadecenoyl)-2-(9Z,12Z-octadecadienoyl)-sn-glycero-3-phosphoethanolamine [inside] = ADP [inside] + Phosphate [inside] + H+ [inside] + 1-(9Z-octadecenoyl)-2-(9Z,12Z-octadecadienoyl)-sn-glycero-3-phosphoethanolamine [outside]
